Curated chemical-gene interactions, Comparative Toxicogenomics Database
Organism: Sus scrofa

Interactions in context:
- CYP2D6 protein results in increased hydroxylation of the compound (PMID 11880238)

Compound: alfacalcidol (MeSH C008088)
